Organism: Bacillus subtilis 168
Source: SubtiWiki

Genes in order:
1. fadF (BSU_37180): unknown
2. acdA (BSU_37170): acyl-CoA dehydrogenase
3. rpoE (BSU_37160): RNA polymerase delta subunit

Repressed by: fadR
Sigma factor: sigA

Operon: fadF to rpoE operon
